Reaction: 2-Aminobenzoyl-PIKAG-3-nitrotyrosine + H2O <-> 2-Aminobenzoyl-PIK + AG-3-nitrotyrosine (SABIO-RK)

Streptococcus pyogenes: streptopain (EC 3.4.22.10), speB (P0C0J0). Source: Substrate specificity of the streptococcal cysteine protease (PMID 11553627).
  - H2O + 2-Aminobenzoyl-PIKAG-3-nitrotyrosine => 2-Aminobenzoyl-PIK + AG-3-nitrotyrosine
  values for wildtype, pH 7.0: kcat/Km(2-Aminobenzoyl-PIKAG-3-nitrotyrosine) 1500 M^-1 s^-1